MNXR206477: reaction in the MetaNetX namespace

Reaction: UDP (MNXM1102128) + pravastatin glucuronide (MNXM1583025) = UDP-alpha-D-glucuronate (MNXM1104890) + pravastatin (MNXM680760)
Not balanced or not checked.
Compounds:
- UDP (MNXM1102128; chebi:58223), C9H11N2O12P2, charge -3, SMILES O=C1C=CN([C@@H]2O[C@H](COP(=O)([O-])OP(=O)([O-])[O-])[C@@H](O)[C@H]2O)C(=O)N1
- pravastatin glucuronide (MNXM1583025; vmhM:pvsgluc), C29H42NaO13, charge -1, SMILES CCC(C)C(=O)OC1CC(OC2OC(C(=O)[O-])C(O)C(O)C2O)C=C2C=CC(C)C(CCC(O)CC(O)CC(=O)[O-])C21.[Na+]
- UDP-alpha-D-glucuronate (MNXM1104890; chebi:58052), C15H19N2O18P2, charge -3, SMILES O=C1C=CN([C@@H]2O[C@H](COP(=O)([O-])OP(=O)([O-])O[C@H]3O[C@H](C(=O)[O-])[C@@H](O)[C@H](O)[C@H]3O)[C@@H](O)[C@H]2O)C(=O)N1
- pravastatin (MNXM680760; chebi:63660), C23H35O7, charge -1, SMILES CC[C@H](C)C(=O)O[C@H]1C[C@H](O)C=C2C=C[C@H](C)[C@H](CC[C@@H](O)C[C@@H](O)CC(=O)[O-])[C@H]21

The same reaction in each source database:
- VMH PVSGLUChc: UDP-D-glucuronate + pravastatin => h + UDP + pravastatin glucuronide
